Pathway figure: Learning and memory: an emergent property of cell motility
Paper: Learning and memory: an emergent property of cell motility. Michel Baudry, et al. Neurobiol Learn Mem. ;104:64-72. PMC3742659, F2
Possible Homo sapiens genes, matched automatically to the figure's text: EGF, SEMA3A, EGFR, MTOR, PTEN, RHOA

Caption: Semaphorin 3A produces a rapid growth cone collapse (left side). We previously showed that calpain, by cleaving p-p53, was involved in the regulation of RhoA synthesis and the activity of ROCK/LIM kinase pathway, and therefore in disruption of the actin network and growth cone collapse (). Recent findings indicate that while m-calpain is activated by ERK/MAPK-mediated phosphorylation, which is downstream of semaphorin receptor and EGFR activation, it is suppressed by cAMP-induced PKA activation (right side). The findings that m-calpain activation results in PTEN degradation, and activation of the mTOR pathway suggest the existence of more complex interactions between proteolysis and protein synthesis through the mTOR pathway. The spatio-temporal regulation of these complex events will determine the fate of the growth cone, either growth or collapse. Blue lines in the right side panel indicate events potentially linked to growth cone growth.
